macrosphelide B
Mus musculus, Comparative Toxicogenomics Database, MeSH C097799

Macrosphelide B results in increased expression of protein:
- Hmox1 (PMID 37777167)

Macrosphelide B affects the localization of protein:
- Nfe2l2 (PMID 37777167)

Interactions in context:
- NFE2L2 protein affects the reaction [macrosphelide B results in increased expression of HMOX1 protein] (PMID 37777167)
- macrosphelide B inhibits the reaction [Lipopolysaccharides results in increased secretion of IL6 protein] (PMID 37777167)
- macrosphelide B inhibits the reaction [Lipopolysaccharides results in increased phosphorylation of NFKBIA protein] (PMID 37777167)
- macrosphelide B inhibits the reaction [Lipopolysaccharides results in increased expression of NOS2 protein] (PMID 37777167)
- macrosphelide B inhibits the reaction [Lipopolysaccharides affects the localization of RELA protein] (PMID 37777167)
- macrosphelide B inhibits the reaction [Lipopolysaccharides results in increased secretion of TNF protein] (PMID 37777167)

Effects on cell and tissue processes:
- macrosphelide B inhibits the reaction [Glutamic Acid results in decreased cellular metabolic process], in Hippocampus, Neurons, Cell Line, Transformed (PMID 37777167)
- NFE2L2 protein affects the reaction [macrosphelide B inhibits the reaction [Glutamic Acid results in decreased cellular metabolic process]], in Hippocampus, Neurons, Cell Line, Transformed (PMID 37777167)
- tin protoporphyrin IX inhibits the reaction [macrosphelide B inhibits the reaction [Glutamic Acid results in decreased cellular metabolic process]], in Hippocampus, Neurons, Cell Line, Transformed (PMID 37777167)
- macrosphelide B inhibits the reaction [[Lipopolysaccharides results in increased nitrite transport] which results in increased secretion of Nitrites], in Microglia, Cell Line, Transformed (PMID 37777167)
- NFE2L2 protein affects the reaction [macrosphelide B inhibits the reaction [[Lipopolysaccharides results in increased nitrite transport] which results in increased secretion of Nitrites]], in Microglia, Cell Line, Transformed (PMID 37777167)
- tin protoporphyrin IX inhibits the reaction [macrosphelide B inhibits the reaction [[Lipopolysaccharides results in increased nitrite transport] which results in increased secretion of Nitrites]], in Microglia, Cell Line, Transformed (PMID 37777167)
- macrosphelide B affects protein import into nucleus, in Hippocampus, Neurons, Cell Line, Transformed (PMID 37777167)
- macrosphelide B affects protein import into nucleus, in Microglia, Cell Line, Transformed (PMID 37777167)
- [macrosphelide B affects protein import into nucleus] which results in increased import of NFE2L2 protein, in Hippocampus, Neurons, Cell Line, Transformed (PMID 37777167)
- [macrosphelide B affects protein import into nucleus] which results in increased import of NFE2L2 protein, in Microglia, Cell Line, Transformed (PMID 37777167)
- macrosphelide B inhibits the reaction [[Glutamic Acid affects reactive oxygen species metabolic process] which results in increased abundance of Reactive Oxygen Species], in Hippocampus, Neurons, Cell Line, Transformed (PMID 37777167)
